A compound

## Properties
Formula: C22H30O8
Exact mass: 422.1941
Mol weight: 422.47

## Classification
Lipids > PR  Prenol lipids > PR01 Isoprenoids > PR0102 C10 isoprenoids (monoterpenes) > PR010207 Iridoid, 10-alkyliridoid and secoiridoid monoterpenoids
Phytochemical compounds > Terpenoids > Monoterpenoids (C10) > Iridoids

Name of this compound: Valtratum
KEGG compound C09801
Also called: Valtrate

## Cross-references
CAS: 18296-44-1
PubChem: 11989
ChEBI: 9928
LIPIDMAPS: LMPR0102070015
KNApSAcK: C00003101
J-GLOBAL: J14.326J
